Curated chemical-gene interactions, Comparative Toxicogenomics Database
Organism: Rattus norvegicus

The compound binds to protein:
- Ar (PMID 14565775)

Compound: Medroxyprogesterone (MeSH D008525)
